RBBP7 (retinoblastoma binding protein 7)
Signalling relations curated in SPIKE. Organism: Homo sapiens.

Member of: NURF (complex); SIN3A complex (complex); Mi-2/NuRD (complex)
Interacts with: HCFC1 (Y2H) [PMID 17145710]; NCOR1 (IP) [PMID 17255935]; ATG10 (IP) [PMID 20562859]; RBBP4 (IP) [PMID 17255935]; RBL1 (IP) [PMID 17255935]; SIN3A (IP) [PMID 17255935]; MYBBP1A (IP) [PMID 17255935]; BRCA1 (IP) [PMID 16713569]; HDAC3 (IP) [PMID 17255935]; IKBKE (Y2H) [PMID 17145710]; DHX30 (IP) [PMID 17255935]; CDK9 (IP) [PMID 17255935]; NME2 (Y2H) [PMID 17145710]; TRAF6 (Y2H) [PMID 17145710]; TBL3 (IP) [PMID 17255935]; HLA-B (Y2H) [PMID 17145710]; HDAC1 (Y2H) [PMID 17145710, 17255935]; GRB2 (Y2H) [PMID 17145710]; NR2E3 (IP) [PMID 17255935]; BPTF [PMID 14609955]